Elevated ATP demand for detoxification and repair mechanisms leading to impaired locomotor activity
Adverse outcome pathway 270, AOP-Wiki. Short name: Cellular ATP demand and locomotor performance

Abstract:
The oxygen demand needed to facilitate elevated macromolecule catabolism and oxidative phosphorylation at the cellular level may alter energy allocation at the whole-organism level, causing impaired locomotor performance. For instance, contaminants that elevate oxygen demand for basal metabolism may reduce an organism's aerobic scope (i.e., [maximum metabolic rate - basal metabolic rate]) and reduced aerobic can impair locomotor performance.

No key events are listed yet.